Type: complex
Organism: Homo sapiens

Curated causal relations that act on it:
SNUPN (Snurportin-1) up-regulates the quantity of [this complex] by relocalization.
  Evidence (PMID 9670026; Homo sapiens, HeLa cell): Here, we describe the isolation and cDNA cloning of a 45 kDa protein, termed snurportin1, which interacts specifically with m3G-cap but not m7G-cap structures. Snurportin1 enhances the m3G-capdependent nuclear import of U snRNPs in both Xenopus laevis oocytes and digitonin-permeabilized HeLa cells, demonstrating that it functions as an snRNP-specific nuclear import receptor.

SNRNP70 (U1 small nuclear ribonucleoprotein 70 kDa) is a component of [this complex].
  Evidence (PMID 30765414; Homo sapiens): The major spliceosomal building blocks are the U1, U2, U4/U6, and U5 small nuclear ribonucleoproteins (snRNPs). Each consists of a small nuclear RNA (snRNA) (or two, in the case of U4/U6), seven Sm proteins that form a ring (or seven Lsm proteins in the case of U6), and a variable number of snRNP-specific proteins (Fig. 1F) (Will and Lührmann 2011). Under splicing conditions, the U4/U6 and U5 snRNPs form a 25S U4/U6.U5 tri-snRNP, in which the U4 and U6 snRNAs are base-paired, forming a three-way junction.

SNRPA (U1 small nuclear ribonucleoprotein A) is a component of [this complex].
  Evidence (PMID 30765414; Homo sapiens): The major spliceosomal building blocks are the U1, U2, U4/U6, and U5 small nuclear ribonucleoproteins (snRNPs). Each consists of a small nuclear RNA (snRNA) (or two, in the case of U4/U6), seven Sm proteins that form a ring (or seven Lsm proteins in the case of U6), and a variable number of snRNP-specific proteins (Fig. 1F) (Will and Lührmann 2011). Under splicing conditions, the U4/U6 and U5 snRNPs form a 25S U4/U6.U5 tri-snRNP, in which the U4 and U6 snRNAs are base-paired, forming a three-way junction.

SNRPB (Small nuclear ribonucleoprotein-associated proteins B and B') is a component of [this complex].
  Evidence (PMID 30765414; Homo sapiens): The major spliceosomal building blocks are the U1, U2, U4/U6, and U5 small nuclear ribonucleoproteins (snRNPs). Each consists of a small nuclear RNA (snRNA) (or two, in the case of U4/U6), seven Sm proteins that form a ring (or seven Lsm proteins in the case of U6), and a variable number of snRNP-specific proteins (Fig. 1F) (Will and Lührmann 2011). Under splicing conditions, the U4/U6 and U5 snRNPs form a 25S U4/U6.U5 tri-snRNP, in which the U4 and U6 snRNAs are base-paired, forming a three-way junction.

SNRPC (U1 small nuclear ribonucleoprotein C) is a component of [this complex].
  Evidence (PMID 30765414; Homo sapiens): The major spliceosomal building blocks are the U1, U2, U4/U6, and U5 small nuclear ribonucleoproteins (snRNPs). Each consists of a small nuclear RNA (snRNA) (or two, in the case of U4/U6), seven Sm proteins that form a ring (or seven Lsm proteins in the case of U6), and a variable number of snRNP-specific proteins (Fig. 1F) (Will and Lührmann 2011). Under splicing conditions, the U4/U6 and U5 snRNPs form a 25S U4/U6.U5 tri-snRNP, in which the U4 and U6 snRNAs are base-paired, forming a three-way junction.

SNRPD1 (Small nuclear ribonucleoprotein Sm D1) is a component of [this complex].
  Evidence (PMID 30765414; Homo sapiens): The major spliceosomal building blocks are the U1, U2, U4/U6, and U5 small nuclear ribonucleoproteins (snRNPs). Each consists of a small nuclear RNA (snRNA) (or two, in the case of U4/U6), seven Sm proteins that form a ring (or seven Lsm proteins in the case of U6), and a variable number of snRNP-specific proteins (Fig. 1F) (Will and Lührmann 2011). Under splicing conditions, the U4/U6 and U5 snRNPs form a 25S U4/U6.U5 tri-snRNP, in which the U4 and U6 snRNAs are base-paired, forming a three-way junction.

SNRPD2 (Small nuclear ribonucleoprotein Sm D2) is a component of [this complex].
  Evidence (PMID 30765414; Homo sapiens): The major spliceosomal building blocks are the U1, U2, U4/U6, and U5 small nuclear ribonucleoproteins (snRNPs). Each consists of a small nuclear RNA (snRNA) (or two, in the case of U4/U6), seven Sm proteins that form a ring (or seven Lsm proteins in the case of U6), and a variable number of snRNP-specific proteins (Fig. 1F) (Will and Lührmann 2011). Under splicing conditions, the U4/U6 and U5 snRNPs form a 25S U4/U6.U5 tri-snRNP, in which the U4 and U6 snRNAs are base-paired, forming a three-way junction.

SNRPD3 (Small nuclear ribonucleoprotein Sm D3) is a component of [this complex].
  Evidence (PMID 30765414; Homo sapiens): The major spliceosomal building blocks are the U1, U2, U4/U6, and U5 small nuclear ribonucleoproteins (snRNPs). Each consists of a small nuclear RNA (snRNA) (or two, in the case of U4/U6), seven Sm proteins that form a ring (or seven Lsm proteins in the case of U6), and a variable number of snRNP-specific proteins (Fig. 1F) (Will and Lührmann 2011). Under splicing conditions, the U4/U6 and U5 snRNPs form a 25S U4/U6.U5 tri-snRNP, in which the U4 and U6 snRNAs are base-paired, forming a three-way junction.

SNRPE (Small nuclear ribonucleoprotein E) is a component of [this complex].
  Evidence (PMID 30765414; Homo sapiens): The major spliceosomal building blocks are the U1, U2, U4/U6, and U5 small nuclear ribonucleoproteins (snRNPs). Each consists of a small nuclear RNA (snRNA) (or two, in the case of U4/U6), seven Sm proteins that form a ring (or seven Lsm proteins in the case of U6), and a variable number of snRNP-specific proteins (Fig. 1F) (Will and Lührmann 2011). Under splicing conditions, the U4/U6 and U5 snRNPs form a 25S U4/U6.U5 tri-snRNP, in which the U4 and U6 snRNAs are base-paired, forming a three-way junction.

SNRPF (Small nuclear ribonucleoprotein F) is a component of [this complex].
  Evidence (PMID 30765414; Homo sapiens): The major spliceosomal building blocks are the U1, U2, U4/U6, and U5 small nuclear ribonucleoproteins (snRNPs). Each consists of a small nuclear RNA (snRNA) (or two, in the case of U4/U6), seven Sm proteins that form a ring (or seven Lsm proteins in the case of U6), and a variable number of snRNP-specific proteins (Fig. 1F) (Will and Lührmann 2011). Under splicing conditions, the U4/U6 and U5 snRNPs form a 25S U4/U6.U5 tri-snRNP, in which the U4 and U6 snRNAs are base-paired, forming a three-way junction.

SNRPG (Small nuclear ribonucleoprotein G) is a component of [this complex].
  Evidence (PMID 30765414; Homo sapiens): The major spliceosomal building blocks are the U1, U2, U4/U6, and U5 small nuclear ribonucleoproteins (snRNPs). Each consists of a small nuclear RNA (snRNA) (or two, in the case of U4/U6), seven Sm proteins that form a ring (or seven Lsm proteins in the case of U6), and a variable number of snRNP-specific proteins (Fig. 1F) (Will and Lührmann 2011). Under splicing conditions, the U4/U6 and U5 snRNPs form a 25S U4/U6.U5 tri-snRNP, in which the U4 and U6 snRNAs are base-paired, forming a three-way junction.

Regulated entity: U1 snRNP complex
Identifier: SIGNOR-C480
Members: SNRNP70, SNRPA, SNRPC, SNRPB, SNRPE, SNRPF, SNRPG, SNRPD1, SNRPD2, SNRPD3